EC 3.1.1.80: acetylajmaline esterase

Reaction catalysed:
- 17-O-acetylajmaline + H2O = ajmaline + acetate + H(+)
- 17-O-acetylnorajmaline + H2O = norajmaline + acetate + H(+)
Other names: 2beta(R)-17-O-acetylajmalan:acetylesterase; AAE; acetylajmalan esterase
Comments:
- Responsible for the last stages in the biosynthesis of the indole alkaloid ajmaline.
- Highly specific for the substrates 17-O-acetylajmaline and 17-O-acetylnorajmaline as the structurally related acetylated alkaloids vinorine, vomilenine, 1,2-dihydrovomilenine and 1,2-dihydroraucaffricine cannot act as substrates.
Class: Hydrolases (EC 3.-.-.-) > Acting on ester bonds (EC 3.1.-.-) > Carboxylic ester hydrolases (EC 3.1.1.-)
Rhea reactions: 17-O-acetylajmaline + H2O = ajmaline + acetate + H(+) (RHEA:22124); 17-O-acetylnorajmaline + H2O = norajmaline + acetate + H(+) (RHEA:23796)
Pathways recorded on its proteins:
- Alkaloid biosynthesis; ajmaline biosynthesis (3)

Swiss-Prot proteins (4 in 2 organisms):
- Rauvolfia serpentina (Serpentine wood) (Ophioxylon serpentinum): AAE1 (P0DXJ4), AAE2 (P0DXJ5), AAE (Q3MKY2)
- Rauvolfia verticillata (Common devil-pepper) (Dissolena verticillata): AAE (P86830)
